Genetic interactions between sugar and hormone signaling
Organism: Arabidopsis thaliana. WikiPathways WP3661.
Classified as: glucose homeostasis pathway

The pathway initiated by GLC activates the AtHXK1/GIN2 complex and can also interact with a AtHXK1 independent pathway. The AtHXK1/GIN2 complex functions to activate ABA2/ABA3 protein complex, also regulated by stress, to catalyze production of abscisic acid, a compound that both directly and indirectly promotes seed development, but inhibits germination, cotyledon greening, expansion, shoot development, and flowering (plant development). The AtHXK1/GIN2 complex also activates auxin to inhibit the plant development processes and represses cytokinin as well as the ethylene signaling pathway to stop promotion of plant growth. This pathway is based on figure 5 from Rolland et al and figure 3 from Ramon et al.

Interactions (the order is not curated; it follows the arrows of the diagram):
1. Glucose -> AtHXK1 Independent
2. Glucose -> GIN2 / HXK1
3. AtHXK1 Independent -> (ABA2, ABA3, ABA1, AAO3) (dashed line)
4. (ABA2, ABA3, ABA1, AAO3) -> Abscisic acid
5. Abscisic acid -> (ABF3, ABF4) (inhibited by (ABI2, ABI1))
6. Abscisic acid -> (ABI3, ABI5, ABI4)
7. Abscisic acid -> (GIN6 / ABI4, ABI5)
8. Abscisic acid -> [Seed Development]
9. (ABF3, ABF4) -> [Vegetative Stress Response] + [Seed Development]
10. (ABI3, ABI5, ABI4) -> [Seed Development]
11. (GIN6 / ABI4, ABI5) -| ([Flowering], [Shoot Development], [Cotyledon Greening and Expansion], [Germination])
12. (GIN6 / ABI4, ABI5) -> [Seed Development]
13. GIN2 / HXK1 -> [Metaboilsm Dependent Pathway]
14. GIN2 / HXK1 -> (ABA2, ABA3, ABA1, AAO3)
15. GIN2 / HXK1 -> (ABI3, ABI4, ABI5, ABF2, ABF2 (KOB1)) (dashed line)
16. GIN2 / HXK1 -> GIN6 / ABI4
17. (ABI3, ABI4, ABI5, ABF2, ABF2 (KOB1)) -| [Seed Development]
18. ETO1 -> Ethylene
19. Ethylene -> ETR1
20. ETR1 -| EIN2 (inhibited by GIN4 / CTR1)
21. ETR1 -> GIN4 / CTR1
22. GIN4 / CTR1 -| MPK3:MKK9:MPK6 complex
23. GIN4 / CTR1 -| EIN2
24. GIN4 / CTR1 -| EIN3
25. MPK3:MKK9:MPK6 complex -> EIN3
26. EIN3 -> [Seed Development]
27. EIN2 -> EIN3
28. EIN2:EIN3:EIN6 complex -> [Triple Response] (catalysed by EIN5/7 (XRN4))
29. EIN2:EIN3:EIN6 complex -> ([Flowering], [Shoot Development], [Cotyledon Greening and Expansion], [Germination]) (inhibited by GIN2 / HXK1)
30. Stress -> (ABA2, ABA3, ABA1, AAO3)
31. Cytokinin -> [Seed Development] (inhibited by GIN2 / HXK1)
32. Auxin -| [Seed Development] (promoted by GIN2 / HXK1)

Genes and proteins (23): XRN4, MPK3, ABA2, HXK1, ABI3, ABI2, MKK9, EIN2, ABI4, ETR1, ABI1, MPK6, ABI5, EIN3, CTR1, ABA3, ETO1, ABF3, ABF4, ABA1, AAO3, ABF2, KOB1

Metabolites: Auxin, Abscisic acid, Ethylene, Glucose, Cytokinin

Linked pathways: Triple Response; Flowering; Shoot Development; Vegetative Stress Response; Cotyledon Greening and Expansion; Metaboilsm Dependent Pathway; Germination; Seed Development
Notes on components:
- [Triple Response]: Identifier Not Found
- Auxin: Auxin Not Specified
- [Vegetative Stress Response]: Identifier Not Found
- [Cotyledon Greening and Expansion]: Identifier Not Found
- Cytokinin: Cytokinin Not Specified
- [Metaboilsm Dependent Pathway]: Identifier Not Found
- [Germination]: Identifier Not Found
- EIN6: Identifier Not Found
References:
- Rolland F et al. (2002) Sugar sensing and signaling in plants. Plant Cell. PMID 12045277
- Ramon M et al. (2008) Sugar sensing and signaling. Arabidopsis Book. PMID 22303242